β-carotene biosynthesis

Source: MetaCyc pathway diagram

Identifier: PWY-5943

Processes:
1. all-trans-lycopene => γ-carotene
   catalysed by: CruA; OSJNBb0031B09.22; bifunctional phytoene synthase/lycopene cyclase; CrtY; lycopene β-cyclase (BLSMQ_3110, lycopene β-cyclase α subunit); lycopene β cyclase [plastid]; lycopene β-cyclase; chloroplastic/chromoplastic lycopene β cyclase
2. γ-carotene => β-carotene
   catalysed by: CruA; chloroplastic/chromoplastic lycopene β cyclase; lycopene β-cyclase; CrtY; OSJNBb0031B09.22; CruB; lycopene β cyclase [plastid]; bifunctional phytoene synthase/lycopene cyclase; lycopene β-cyclase (BLSMQ_3110, lycopene β-cyclase α subunit)
